Pathway or functional system: A/V-type ATP synthase
Species: Bacteria and Archaea
Database: COG database 2024

Orthologous groups:
- NtpA: Archaeal/vacuolar-type H+-ATPase catalytic subunit A/Vma1 (COG1155; category energy production and conversion; PDB 3J9T)
- NtpB: Archaeal/vacuolar-type H+-ATPase subunit B/Vma2 (COG1156; category energy production and conversion; PDB 3GQB)
- NtpI: Archaeal/vacuolar-type H+-ATPase subunit I/STV1 (COG1269; category energy production and conversion; PDB 2JTW)
- NtpE: Archaeal/vacuolar-type H+-ATPase subunit E/Vma4 (COG1390; category energy production and conversion; PDB 2DM9)
- NtpD: Archaeal/vacuolar-type H+-ATPase subunit D/Vma8 (COG1394; category energy production and conversion; PDB 3AON)
- NtpF: Archaeal/vacuolar-type H+-ATPase subunit F/Vma7 (COG1436; category energy production and conversion; PDB 2D00)
- NtpC: Archaeal/vacuolar-type H+-ATPase subunit C/Vma6 (COG1527; category energy production and conversion; PDB 1R5Z)
- NtpH: Archaeal/vacuolar-type H+-ATPase subunit H (COG2811; category energy production and conversion)
